Regulon: Purine regulon
Species: Staphylococcus aureus subsp. aureus N315
Database: RegPrecise 3
Biological process: Purine metabolism
Effector: Adenine; Guanine
Regulator family: RF00167
Regulog: Purine - Staphylococcaceae
Regulator type: RNA regulatory element
Size: 4 genes in 1 operons
Method: comparative genomics reconstruction; positions are relative to the first gene's start codon

Regulated operons:
- xpt-pbuX-guaB-guaA. Element: TTAAATAATTTACAT... at -332 (score 73). Genes: xpt (SA0373): Xanthine phosphoribosyltransferase (EC 2.4.2.22); pbuX (SA0374): Xanthine permease; guaB (SA0375): Inosine-5'-monophosphate dehydrogenase (EC 1.1.1.205); guaA (SA0376): GMP synthase [glutamine-hydrolyzing] (EC 6.3.5.2).
